Lysine Metabolism in Escherichia coli O139:H28 str. E24377A
Subsystem of iEcE24377_1341, a genome-scale metabolic model of Escherichia coli O139:H28 str. E24377A. It holds 3 reactions and 3 genes.

- 2 H2O + Nicotinamide adenine dinucleotide + Piperideine -> 5-Aminopentanoate + H+ + Nicotinamide adenine dinucleotide - reduced in the cytosol. Piperideine dehydrogenase (EC 1.5.1), encoded by garR [EcE24377A_3603].
- H2O + Nicotinamide adenine dinucleotide + 5-Oxopentanoate <-> Glutarate + 2 H+ + Nicotinamide adenine dinucleotide - reduced in the cytosol. Glutarate-semialdehyde:NAD+ oxidoreductase (EC 1.2.1.20), encoded by gabD [EcE24377A_2941].
- ATP + Coenzyme A + Glutarate -> ADP + Glutaryl-CoA mitochondria + Phosphate in the cytosol. Glutaryl-CoA synthetase (EC 6.2.1.6), encoded by sucD [EcE24377A_0755].

Genes: garR, gabD, sucD